GDAP2 (Homo sapiens): relations recorded in Comparative Toxicogenomics Database
Gene-to-gene relations here were derived automatically, often by joining two papers through a shared chemical. They need not mean that one gene acts on the other.

GDAP2 is affected by 4,4'-sulfonyldiphenol [PMID 31601247]; CGP 52608 [PMID 28238834]; Copper [PMID 20971185]; Lactic Acid [PMID 30851411]; Manganese [PMID 17175027]; Resveratrol [PMID 23557933]; aflatoxin B1 [PMID 27153756]; aristolochic acid A [PMID 33212167]; benzo[a]pyrene [PMID 27901495, 32717239]; benzo[a]pyrene diol epoxide I [PMID 20018196]; cyclosporin A [PMID 20106945, 25562108]; dioxygen [PMID 17175027]; doxorubicin [PMID 29803840]; fulvestrant [PMID 31601247]; manganese(II) chloride [PMID 17175027]; methylmercury chloride [PMID 28001369]; sunitinib [PMID 31533062]; urethane [PMID 28818685]; valproic acid [PMID 23179753, 29154799].
GDAP2 is in a complex with RORA.